# ATM interactor
KEGG ortholog K27895
Symbol: ATMIN

## Genes in model organisms
  Homo sapiens (human): ATMIN
  Mus musculus (house mouse): Atmin
  Drosophila melanogaster (fruit fly): Asciz
